Regulon: YALI0_C22682g regulon (part 2 of 4)
Species: Yarrowia lipolytica CLIB122
Database: YEASTRACT+
Systematic name: YALI0_C22682g
Targets: 5299 genes: 0 with DNA binding evidence, 5299 with expression evidence, 0 with both
Sign: positive means that the factor raises the gene's expression

YALI0_F07447g, YALI0_F07623g, YALI0_F07645g, YALI0_F07711g, YALI0_F07755g, YALI0_F07799g, YALI0_F07865g, YALI0_F07931g, YALI0_F07953g, YALI0_F07975g, YALI0_F08019g, YALI0_F08063g, YALI0_F08107g, YALI0_F08129g, YALI0_F08151g, YALI0_F08165g, YALI0_F08195g, YALI0_F08327g, YALI0_F08349g, YALI0_F08371g, YALI0_F08525g, YALI0_F08635g, YALI0_F08657g, YALI0_F08943g, YALI0_F08965g,
YALI0_F08987g, YALI0_F09009g, YALI0_F09031g, YALI0_F09075g, YALI0_F09097g, YALI0_F09163g, YALI0_F09185g, YALI0_F09295g, YALI0_F09317g, YALI0_F09383g, YALI0_F09493g, YALI0_F09537g, YALI0_F09559g, YALI0_F09669g, YALI0_F09691g, YALI0_F09856g, YALI0_F09878g, YALI0_F09966g, YALI0_F10010g, YALI0_F10032g, YALI0_F10076g, YALI0_F10439g, YALI0_F10461g, YALI0_F10541g, YALI0_F10615g,
YALI0_F10703g, YALI0_F10923g, YALI0_F11011g, YALI0_F11033g, YALI0_F11055g, YALI0_F11077g, YALI0_F11187g, YALI0_F11253g, YALI0_F11275g, YALI0_F11297g, YALI0_F11385g, YALI0_F11473g, YALI0_F11583g, YALI0_F11693g, YALI0_F11803g, YALI0_F11825g, YALI0_F11891g, YALI0_F12089g, YALI0_F12133g, YALI0_F12155g, YALI0_F12177g, YALI0_F12199g, YALI0_F12243g, YALI0_F12331g, YALI0_F12397g,
YALI0_F12507g, YALI0_F12529g, YALI0_F12617g, YALI0_F12661g, YALI0_F12683g, YALI0_F13035g, YALI0_F13068g, YALI0_F13079g, YALI0_F13211g, YALI0_F13233g, YALI0_F13409g, YALI0_F13475g, YALI0_F13541g, YALI0_F13607g, YALI0_F13849g, YALI0_F13981g, YALI0_F14047g, YALI0_F14069g, YALI0_F14091g, YALI0_F14113g, YALI0_F14135g, YALI0_F14157g, YALI0_F14223g, YALI0_F14311g, YALI0_F14377g,
YALI0_F14443g, YALI0_F14531g, YALI0_F14553g, YALI0_F14641g, YALI0_F14685g, YALI0_F14795g, YALI0_F14883g, YALI0_F14905g, YALI0_F15059g, YALI0_F15169g, YALI0_F15191g, YALI0_F15345g, YALI0_F15587g, YALI0_F15609g, YALI0_F15763g, YALI0_F15829g, YALI0_F15873g, YALI0_F15917g, YALI0_F16093g, YALI0_F16159g, YALI0_F16335g, YALI0_F16401g, YALI0_F16423g, YALI0_F16511g, YALI0_F16599g,
YALI0_F16665g, YALI0_F16709g, YALI0_F16731g, YALI0_F16753g, YALI0_F16940g, YALI0_F16984g, YALI0_F17072g, YALI0_F17160g, YALI0_F17182g, YALI0_F17226g, YALI0_F17292g, YALI0_F17490g, YALI0_F17578g, YALI0_F17710g, YALI0_F17732g, YALI0_F17820g, YALI0_F17842g, YALI0_F18018g, YALI0_F18172g, YALI0_F18216g, YALI0_F18238g, YALI0_F18502g, YALI0_F18590g, YALI0_F18612g, YALI0_F18656g,
YALI0_F18678g, YALI0_F18722g, YALI0_F18766g, YALI0_F18876g, YALI0_F18920g, YALI0_F18964g, YALI0_F19118g, YALI0_F19140g, YALI0_F19250g, YALI0_F19382g, YALI0_F19426g, YALI0_F19470g, YALI0_F19712g, YALI0_F19734g, YALI0_F19778g, YALI0_F19800g, YALI0_F19844g, YALI0_F19866g, YALI0_F19910g, YALI0_F19998g, YALI0_F20108g, YALI0_F20130g, YALI0_F20196g, YALI0_F20284g, YALI0_F20306g,
YALI0_F20328g, YALI0_F20350g, YALI0_F20438g, YALI0_F20460g, YALI0_F20504g, YALI0_F20548g, YALI0_F20592g, YALI0_F20658g, YALI0_F20702g, YALI0_F20812g, YALI0_F20834g, YALI0_F20878g, YALI0_F20966g, YALI0_F20988g, YALI0_F21263g, YALI0_F21285g, YALI0_F21307g, YALI0_F21505g, YALI0_F21637g, YALI0_F21725g, YALI0_F21901g, YALI0_F21945g, YALI0_F21989g, YALI0_F22011g, YALI0_F22033g,
YALI0_F22121g, YALI0_F22165g, YALI0_F22187g, YALI0_F22209g, YALI0_F22231g, YALI0_F22319g, YALI0_F22517g, YALI0_F22561g, YALI0_F22605g, YALI0_F22671g, YALI0_F22693g, YALI0_F22803g, YALI0_F23089g, YALI0_F23177g, YALI0_F23309g, YALI0_F23353g, YALI0_F23441g, YALI0_F23507g, YALI0_F23551g, YALI0_F23595g, YALI0_F23639g, YALI0_F23661g, YALI0_F23727g, YALI0_F23749g, YALI0_F23837g,
YALI0_F24035g, YALI0_F24123g, YALI0_F24145g, YALI0_F24255g, YALI0_F24277g, YALI0_F24387g, YALI0_F24409g, YALI0_F24497g, YALI0_F24563g, YALI0_F24651g, YALI0_F24695g, YALI0_F24717g, YALI0_F24871g, YALI0_F25047g, YALI0_F25091g, YALI0_F25113g, YALI0_F25399g, YALI0_F25443g, YALI0_F25465g, YALI0_F25487g, YALI0_F25597g, YALI0_F25619g, YALI0_F25641g, YALI0_F25685g, YALI0_F25729g,
YALI0_F25751g, YALI0_F25817g, YALI0_F25839g, YALI0_F25905g, YALI0_F25993g, YALI0_F26037g, YALI0_F26059g, YALI0_F26081g, YALI0_F26103g, YALI0_F26191g, YALI0_F26213g, YALI0_F26345g, YALI0_F26499g, YALI0_F26521g, YALI0_F26543g, YALI0_F26631g, YALI0_F26719g, YALI0_F26785g, YALI0_F26873g, YALI0_F26895g, YALI0_F26961g, YALI0_F26983g, YALI0_F27005g, YALI0_F27071g, YALI0_F27093g,
YALI0_F27159g, YALI0_F27181g, YALI0_F27599g, YALI0_F27665g, YALI0_F27819g, YALI0_F27973g, YALI0_F28017g, YALI0_F28061g, YALI0_F28083g, YALI0_F28149g, YALI0_F28171g, YALI0_F28193g, YALI0_F28325g, YALI0_F28435g, YALI0_F28545g, YALI0_F28567g, YALI0_F28589g, YALI0_F28633g, YALI0_F28677g, YALI0_F28765g, YALI0_F29139g, YALI0_F29337g, YALI0_F29359g, YALI0_F29491g, YALI0_F29821g,
YALI0_F29865g, YALI0_F29887g, YALI0_F29975g, YALI0_F30041g, YALI0_F30063g, YALI0_F30085g, YALI0_F30107g, YALI0_F30129g, YALI0_F30195g, YALI0_F30327g, YALI0_F30349g, YALI0_F30437g, YALI0_F30459g, YALI0_F30481g, YALI0_F30503g, YALI0_F30525g, YALI0_F30547g, YALI0_F30591g, YALI0_F30613g, YALI0_F30657g, YALI0_F30679g, YALI0_F30767g, YALI0_F30899g, YALI0_F30965g, YALI0_F30987g,
YALI0_F31053g, YALI0_F31119g, YALI0_F31251g, YALI0_F31273g, YALI0_F31427g, YALI0_F31449g, YALI0_F31471g, YALI0_F31581g, YALI0_F31713g, YALI0_F31845g, YALI0_F31911g, YALI0_F31955g, YALI0_F31999g, YALI0_F32131g

RNA-seq analysis - WT vs TF Deletion (indirect evidence; PMID 28217743). Strain FKP391. Condition: Grown overnight in YNB at 28ºC. Cultures were passaged into fresh medium and collected at an OD600 of 1. Transcription factor gene deletion. Genes regulated, sign not stated (4443):
YALI0_A00132g, YALI0_A00154g, YALI0_A00176g, YALI0_A00198g, YALI0_A00212g, YALI0_A00264g, YALI0_A00286g, YALI0_A00330g, YALI0_A00352g, YALI0_A00369g, YALI0_A00374g, YALI0_A00396g, YALI0_A00506g, YALI0_A00616g, YALI0_A00638g, YALI0_A00660g, YALI0_A00759g, YALI0_A00781g, YALI0_A00847g, YALI0_A00891g, YALI0_A00913g, YALI0_A00979g, YALI0_A01023g, YALI0_A01045g, YALI0_A01089g,
YALI0_A01111g, YALI0_A01155g, YALI0_A01353g, YALI0_A01397g, YALI0_A01419g, YALI0_A01441g, YALI0_A01452g, YALI0_A01463g, YALI0_A01485g, YALI0_A01716g, YALI0_A01738g, YALI0_A01782g, YALI0_A01826g, YALI0_A01848g, YALI0_A01892g, YALI0_A01980g, YALI0_A02002g, YALI0_A02068g, YALI0_A02090g, YALI0_A02112g, YALI0_A02156g, YALI0_A02178g, YALI0_A02222g, YALI0_A02244g, YALI0_A02266g,
YALI0_A02288g, YALI0_A02310g, YALI0_A02332g, YALI0_A02354g, YALI0_A02409g, YALI0_A02431g, YALI0_A02497g, YALI0_A02563g, YALI0_A02607g, YALI0_A02651g, YALI0_A02673g, YALI0_A02695g, YALI0_A02783g, YALI0_A02849g, YALI0_A02871g, YALI0_A02981g, YALI0_A03003g, YALI0_A03025g, YALI0_A03135g, YALI0_A03201g, YALI0_A03245g, YALI0_A03399g, YALI0_A03421g, YALI0_A03443g, YALI0_A03509g,
YALI0_A03575g, YALI0_A03597g, YALI0_A03641g, YALI0_A03663g, YALI0_A03685g, YALI0_A03751g, YALI0_A03773g, YALI0_A03817g, YALI0_A03839g, YALI0_A03861g, YALI0_A03905g, YALI0_A03949g, YALI0_A03971g, YALI0_A03993g, YALI0_A04301g, YALI0_A04323g, YALI0_A04367g, YALI0_A04455g, YALI0_A04587g, YALI0_A04609g, YALI0_A04631g, YALI0_A04653g, YALI0_A04675g, YALI0_A04697g, YALI0_A04741g,
YALI0_A04873g, YALI0_A04895g, YALI0_A04917g, YALI0_A04939g, YALI0_A04961g, YALI0_A04983g, YALI0_A05027g, YALI0_A05115g, YALI0_A05137g, YALI0_A05159g, YALI0_A05181g, YALI0_A05247g, YALI0_A05401g, YALI0_A05423g, YALI0_A05533g, YALI0_A05555g, YALI0_A05577g, YALI0_A05775g, YALI0_A05885g, YALI0_A05951g, YALI0_A05973g, YALI0_A05995g, YALI0_A06171g, YALI0_A06347g, YALI0_A06369g,
YALI0_A06435g, YALI0_A06479g, YALI0_A06501g, YALI0_A06523g, YALI0_A06589g, YALI0_A06611g, YALI0_A06633g, YALI0_A06655g, YALI0_A06677g, YALI0_A06787g, YALI0_A06809g, YALI0_A06831g, YALI0_A06930g, YALI0_A06952g, YALI0_A06974g, YALI0_A06996g, YALI0_A07018g, YALI0_A07062g, YALI0_A07106g, YALI0_A07238g, YALI0_A07249g, YALI0_A07403g, YALI0_A07425g, YALI0_A07447g, YALI0_A07667g,
YALI0_A07689g, YALI0_A07755g, YALI0_A07799g, YALI0_A07821g, YALI0_A07887g, YALI0_A07997g, YALI0_A08063g, YALI0_A08077g, YALI0_A08129g, YALI0_A08151g, YALI0_A08165g, YALI0_A08239g, YALI0_A08261g, YALI0_A08426g, YALI0_A08448g, YALI0_A08536g, YALI0_A08580g, YALI0_A08646g, YALI0_A08734g, YALI0_A08998g, YALI0_A09020g, YALI0_A09064g, YALI0_A09086g, YALI0_A09108g, YALI0_A09284g,
YALI0_A09383g, YALI0_A09405g, YALI0_A09427g, YALI0_A09438g, YALI0_A09449g, YALI0_A09559g, YALI0_A09636g, YALI0_A09658g, YALI0_A09680g, YALI0_A09724g, YALI0_A09746g, YALI0_A09790g, YALI0_A09812g, YALI0_A09834g, YALI0_A09878g, YALI0_A09900g, YALI0_A09933g, YALI0_A09988g, YALI0_A10010g, YALI0_A10032g, YALI0_A10120g, YALI0_A10142g, YALI0_A10164g, YALI0_A10186g, YALI0_A10230g,
YALI0_A10252g, YALI0_A10274g, YALI0_A10310g, YALI0_A10318g, YALI0_A10362g, YALI0_A10483g, YALI0_A10549g, YALI0_A10571g, YALI0_A10615g, YALI0_A10637g, YALI0_A10703g, YALI0_A10747g, YALI0_A10879g, YALI0_A10945g, YALI0_A10967g, YALI0_A10989g, YALI0_A11099g, YALI0_A11121g, YALI0_A11157g, YALI0_A11198g, YALI0_A11220g, YALI0_A11407g, YALI0_A11539g, YALI0_A11605g, YALI0_A11781g,
YALI0_A11869g, YALI0_A11935g, YALI0_A12001g, YALI0_A12045g, YALI0_A12067g, YALI0_A12111g, YALI0_A12133g, YALI0_A12155g, YALI0_A12177g, YALI0_A12199g, YALI0_A12243g, YALI0_A12287g, YALI0_A12419g, YALI0_A12441g, YALI0_A12507g, YALI0_A12683g, YALI0_A12705g, YALI0_A13013g, YALI0_A13035g, YALI0_A13057g, YALI0_A13101g, YALI0_A13277g, YALI0_A13497g, YALI0_A13519g, YALI0_A13541g,
YALI0_A13585g, YALI0_A13673g, YALI0_A14157g, YALI0_A14212g, YALI0_A14234g, YALI0_A14256g, YALI0_A14388g, YALI0_A14454g, YALI0_A14476g, YALI0_A14520g, YALI0_A14542g, YALI0_A14586g, YALI0_A14608g, YALI0_A14707g, YALI0_A14784g, YALI0_A14806g, YALI0_A14839g, YALI0_A14861g, YALI0_A14927g, YALI0_A15059g, YALI0_A15081g, YALI0_A15103g, YALI0_A15125g, YALI0_A15147g, YALI0_A15257g,
YALI0_A15400g, YALI0_A15444g, YALI0_A15466g, YALI0_A15554g, YALI0_A15576g, YALI0_A15686g, YALI0_A15708g, YALI0_A15950g, YALI0_A15972g, YALI0_A16038g, YALI0_A16060g, YALI0_A16214g, YALI0_A16291g, YALI0_A16467g, YALI0_A16489g, YALI0_A16566g, YALI0_A16588g, YALI0_A16775g, YALI0_A16797g, YALI0_A16819g, YALI0_A16863g, YALI0_A16868g, YALI0_A17127g, YALI0_A17171g, YALI0_A17193g,
YALI0_A17215g, YALI0_A17237g, YALI0_A17259g, YALI0_A17281g, YALI0_A17292g, YALI0_A17424g, YALI0_A17468g, YALI0_A17490g, YALI0_A17512g, YALI0_A17578g, YALI0_A17600g, YALI0_A17776g, YALI0_A17809g, YALI0_A17853g, YALI0_A17875g, YALI0_A17919g, YALI0_A17941g, YALI0_A17946g, YALI0_A17985g, YALI0_A18007g, YALI0_A18062g, YALI0_A18139g, YALI0_A18161g, YALI0_A18183g, YALI0_A18205g,
YALI0_A18227g, YALI0_A18271g, YALI0_A18293g, YALI0_A18381g, YALI0_A18403g, YALI0_A18425g, YALI0_A18524g, YALI0_A18568g, YALI0_A18590g, YALI0_A18612g, YALI0_A18700g, YALI0_A18722g, YALI0_A18744g, YALI0_A18766g, YALI0_A18788g, YALI0_A18832g, YALI0_A18898g, YALI0_A18964g, YALI0_A19008g, YALI0_A19030g, YALI0_A19052g, YALI0_A19074g, YALI0_A19096g, YALI0_A19140g, YALI0_A19184g,
YALI0_A19206g, YALI0_A19228g, YALI0_A19272g, YALI0_A19360g, YALI0_A19404g, YALI0_A19426g, YALI0_A19448g, YALI0_A19470g, YALI0_A19536g, YALI0_A19558g, YALI0_A19602g, YALI0_A19624g, YALI0_A19646g, YALI0_A19668g, YALI0_A19690g, YALI0_A19712g, YALI0_A19756g, YALI0_A19778g, YALI0_A19800g, YALI0_A19844g, YALI0_A19888g, YALI0_A19910g, YALI0_A19932g, YALI0_A19976g, YALI0_A20086g,
YALI0_A20108g, YALI0_A20130g, YALI0_A20152g, YALI0_A20174g, YALI0_A20207g, YALI0_A20295g, YALI0_A20328g, YALI0_A20350g, YALI0_A20372g, YALI0_A20416g, YALI0_A20438g, YALI0_A20460g, YALI0_A20482g, YALI0_A20526g, YALI0_A20548g, YALI0_A20570g, YALI0_A20592g, YALI0_A20614g, YALI0_A20658g, YALI0_A20680g, YALI0_A20746g, YALI0_A20790g, YALI0_A20812g, YALI0_A20834g, YALI0_A20867g,
YALI0_A20900g, YALI0_A20944g, YALI0_A20988g, YALI0_A21076g, YALI0_A21098g, YALI0_A21120g, YALI0_A21131g, YALI0_A21153g, YALI0_A21197g, YALI0_A21241g, YALI0_A21263g, YALI0_A21351g, YALI0_A21439g, YALI0_A21461g, YALI0_B00110g, YALI0_B00154g, YALI0_B00198g, YALI0_B00286g, YALI0_B00462g, YALI0_B00528g, YALI0_B00572g, YALI0_B00594g, YALI0_B00616g, YALI0_B00638g, YALI0_B00660g,
YALI0_B00704g, YALI0_B00726g, YALI0_B00748g, YALI0_B00770g, YALI0_B00792g, YALI0_B00814g, YALI0_B00858g, YALI0_B00880g, YALI0_B00902g, YALI0_B00968g, YALI0_B00990g, YALI0_B01034g, YALI0_B01056g, YALI0_B01078g, YALI0_B01166g, YALI0_B01188g, YALI0_B01210g, YALI0_B01224g, YALI0_B01254g, YALI0_B01276g, YALI0_B01298g, YALI0_B01342g, YALI0_B01364g, YALI0_B01386g, YALI0_B01408g,
YALI0_B01452g, YALI0_B01474g, YALI0_B01606g, YALI0_B01628g, YALI0_B01650g, YALI0_B01672g, YALI0_B01694g, YALI0_B01738g, YALI0_B01760g, YALI0_B01826g, YALI0_B01892g, YALI0_B01914g, YALI0_B01980g, YALI0_B02002g, YALI0_B02024g, YALI0_B02046g, YALI0_B02156g, YALI0_B02178g, YALI0_B02222g, YALI0_B02244g, YALI0_B02266g, YALI0_B02376g, YALI0_B02398g, YALI0_B02409g, YALI0_B02420g,
YALI0_B02442g, YALI0_B02464g, YALI0_B02552g, YALI0_B02662g, YALI0_B02684g, YALI0_B02706g, YALI0_B02728g, YALI0_B02772g, YALI0_B02816g, YALI0_B02838g, YALI0_B02860g, YALI0_B02970g, YALI0_B02992g, YALI0_B03014g, YALI0_B03036g, YALI0_B03058g, YALI0_B03080g, YALI0_B03102g, YALI0_B03190g, YALI0_B03278g, YALI0_B03300g, YALI0_B03322g, YALI0_B03344g, YALI0_B03366g, YALI0_B03388g,
YALI0_B03498g, YALI0_B03542g, YALI0_B03652g, YALI0_B03718g, YALI0_B03762g, YALI0_B03784g, YALI0_B03916g, YALI0_B03938g, YALI0_B03960g, YALI0_B03982g, YALI0_B04048g, YALI0_B04070g, YALI0_B04092g, YALI0_B04114g, YALI0_B04136g, YALI0_B04180g, YALI0_B04202g, YALI0_B04224g, YALI0_B04268g, YALI0_B04290g, YALI0_B04312g, YALI0_B04378g, YALI0_B04400g, YALI0_B04488g, YALI0_B04532g,
YALI0_B04554g, YALI0_B04598g, YALI0_B04620g, YALI0_B04642g, YALI0_B04708g, YALI0_B04752g, YALI0_B04774g, YALI0_B04796g, YALI0_B04851g, YALI0_B04862g, YALI0_B04884g, YALI0_B04906g, YALI0_B04950g, YALI0_B04972g, YALI0_B04994g, YALI0_B05038g, YALI0_B05104g, YALI0_B05126g, YALI0_B05148g, YALI0_B05170g, YALI0_B05236g, YALI0_B05258g, YALI0_B05280g, YALI0_B05346g, YALI0_B05368g,
YALI0_B05390g, YALI0_B05412g, YALI0_B05456g, YALI0_B05522g, YALI0_B05566g, YALI0_B05610g, YALI0_B05632g, YALI0_B05654g, YALI0_B05676g, YALI0_B05720g, YALI0_B05742g, YALI0_B05786g, YALI0_B05808g, YALI0_B05830g, YALI0_B05874g, YALI0_B05896g, YALI0_B05918g, YALI0_B05940g, YALI0_B06006g, YALI0_B06028g, YALI0_B06094g, YALI0_B06116g, YALI0_B06138g, YALI0_B06160g, YALI0_B06347g,
YALI0_B06413g, YALI0_B06534g, YALI0_B06556g, YALI0_B06578g, YALI0_B06600g, YALI0_B06688g, YALI0_B06710g, YALI0_B06776g, YALI0_B06809g, YALI0_B06831g, YALI0_B06853g, YALI0_B06897g, YALI0_B06919g, YALI0_B06941g, YALI0_B06963g, YALI0_B06985g, YALI0_B07007g, YALI0_B07073g, YALI0_B07117g, YALI0_B07161g, YALI0_B07205g, YALI0_B07227g, YALI0_B07271g, YALI0_B07293g, YALI0_B07359g,
YALI0_B07403g, YALI0_B07425g, YALI0_B07513g, YALI0_B07535g, YALI0_B07579g, YALI0_B07601g, YALI0_B07623g, YALI0_B07645g, YALI0_B07711g, YALI0_B07755g, YALI0_B08008g, YALI0_B08030g, YALI0_B08052g, YALI0_B08074g, YALI0_B08096g, YALI0_B08118g, YALI0_B08140g, YALI0_B08184g, YALI0_B08206g, YALI0_B08228g, YALI0_B08250g, YALI0_B08272g, YALI0_B08338g, YALI0_B08360g, YALI0_B08382g,
YALI0_B08448g, YALI0_B08470g, YALI0_B08492g, YALI0_B08514g, YALI0_B08536g, YALI0_B08558g, YALI0_B08624g, YALI0_B08690g, YALI0_B08712g, YALI0_B08734g, YALI0_B08748g, YALI0_B08756g, YALI0_B08778g, YALI0_B08800g, YALI0_B08866g, YALI0_B08899g, YALI0_B08965g, YALI0_B08987g, YALI0_B09009g, YALI0_B09031g, YALI0_B09075g, YALI0_B09119g, YALI0_B09141g, YALI0_B09229g, YALI0_B09273g,
YALI0_B09295g, YALI0_B09317g, YALI0_B09361g, YALI0_B09383g, YALI0_B09427g, YALI0_B09449g, YALI0_B09471g, YALI0_B09515g, YALI0_B09537g, YALI0_B09581g, YALI0_B09603g, YALI0_B09625g, YALI0_B09647g, YALI0_B09669g, YALI0_B09779g, YALI0_B09812g, YALI0_B09845g, YALI0_B09867g, YALI0_B09955g, YALI0_B09991g, YALI0_B09999g, YALI0_B10021g, YALI0_B10065g, YALI0_B10087g, YALI0_B10109g,
YALI0_B10153g, YALI0_B10175g, YALI0_B10197g, YALI0_B10219g, YALI0_B10241g, YALI0_B10263g, YALI0_B10274g, YALI0_B10296g, YALI0_B10340g, YALI0_B10362g, YALI0_B10384g, YALI0_B10406g, YALI0_B10428g, YALI0_B10516g, YALI0_B10538g, YALI0_B10560g, YALI0_B10582g, YALI0_B10604g, YALI0_B10714g, YALI0_B10736g, YALI0_B10802g, YALI0_B10824g, YALI0_B10846g, YALI0_B10890g, YALI0_B10934g,
YALI0_B10978g, YALI0_B11022g, YALI0_B11044g, YALI0_B11066g, YALI0_B11088g, YALI0_B11132g, YALI0_B11154g, YALI0_B11176g, YALI0_B11198g, YALI0_B11220g, YALI0_B11286g, YALI0_B11308g, YALI0_B11352g, YALI0_B11374g, YALI0_B11418g, YALI0_B11462g, YALI0_B11506g, YALI0_B11528g, YALI0_B11550g, YALI0_B11594g, YALI0_B11682g, YALI0_B11748g, YALI0_B11770g, YALI0_B11792g, YALI0_B11836g,
YALI0_B11880g, YALI0_B11924g, YALI0_B11968g, YALI0_B12034g, YALI0_B12056g, YALI0_B12078g, YALI0_B12100g, YALI0_B12122g, YALI0_B12166g, YALI0_B12210g, YALI0_B12254g, YALI0_B12276g, YALI0_B12342g, YALI0_B12364g, YALI0_B12408g, YALI0_B12452g, YALI0_B12496g, YALI0_B12540g, YALI0_B12562g, YALI0_B12606g, YALI0_B12628g, YALI0_B12694g, YALI0_B12716g, YALI0_B12738g, YALI0_B12760g,
YALI0_B12936g, YALI0_B12980g, YALI0_B13156g, YALI0_B13178g, YALI0_B13200g, YALI0_B13222g, YALI0_B13288g, YALI0_B13332g, YALI0_B13354g, YALI0_B13398g, YALI0_B13420g, YALI0_B13442g, YALI0_B13464g, YALI0_B13486g, YALI0_B13618g, YALI0_B13640g, YALI0_B13684g, YALI0_B13706g, YALI0_B13772g, YALI0_B13794g, YALI0_B13816g, YALI0_B13838g, YALI0_B13860g, YALI0_B13904g, YALI0_B13948g,
YALI0_B13970g, YALI0_B13992g, YALI0_B14014g, YALI0_B14058g, YALI0_B14080g, YALI0_B14102g, YALI0_B14124g, YALI0_B14146g, YALI0_B14179g, YALI0_B14201g, YALI0_B14245g, YALI0_B14267g, YALI0_B14289g, YALI0_B14311g, YALI0_B14355g, YALI0_B14443g, YALI0_B14465g, YALI0_B14487g, YALI0_B14509g, YALI0_B14531g, YALI0_B14575g, YALI0_B14597g, YALI0_B14619g, YALI0_B14641g, YALI0_B14663g,
YALI0_B14685g, YALI0_B14729g, YALI0_B14751g, YALI0_B14773g, YALI0_B14795g, YALI0_B14817g, YALI0_B14839g, YALI0_B14861g, YALI0_B14883g, YALI0_B14905g, YALI0_B14927g, YALI0_B14971g, YALI0_B14993g, YALI0_B15015g, YALI0_B15081g, YALI0_B15103g, YALI0_B15147g, YALI0_B15180g, YALI0_B15246g, YALI0_B15268g, YALI0_B15304g, YALI0_B15312g, YALI0_B15334g, YALI0_B15356g, YALI0_B15378g,
YALI0_B15400g, YALI0_B15422g, YALI0_B15444g, YALI0_B15488g, YALI0_B15510g, YALI0_B15554g, YALI0_B15576g, YALI0_B15598g, YALI0_B15620g, YALI0_B15642g, YALI0_B15664g, YALI0_B15686g, YALI0_B15708g, YALI0_B15722g, YALI0_B15752g, YALI0_B15774g, YALI0_B15818g, YALI0_B15840g, YALI0_B15884g, YALI0_B15906g, YALI0_B15972g, YALI0_B16038g, YALI0_B16060g, YALI0_B16082g, YALI0_B16126g,
YALI0_B16148g, YALI0_B16170g, YALI0_B16214g, YALI0_B16236g, YALI0_B16258g, YALI0_B16280g, YALI0_B16324g, YALI0_B16368g, YALI0_B16412g, YALI0_B16434g, YALI0_B16456g, YALI0_B16478g, YALI0_B16500g, YALI0_B16522g, YALI0_B16544g, YALI0_B16566g, YALI0_B16588g, YALI0_B16610g, YALI0_B16632g, YALI0_B16654g, YALI0_B16676g, YALI0_B16698g, YALI0_B16720g, YALI0_B16742g, YALI0_B16764g,
YALI0_B16786g, YALI0_B16808g, YALI0_B16822g, YALI0_B16874g, YALI0_B16896g, YALI0_B16918g, YALI0_B16940g, YALI0_B16962g, YALI0_B16984g, YALI0_B17050g, YALI0_B17072g, YALI0_B17138g, YALI0_B17160g, YALI0_B17204g, YALI0_B17226g, YALI0_B17270g, YALI0_B17303g, YALI0_B17314g, YALI0_B17336g, YALI0_B17358g, YALI0_B17380g, YALI0_B17424g, YALI0_B17446g, YALI0_B17490g, YALI0_B17512g,
YALI0_B17534g, YALI0_B17556g, YALI0_B17666g, YALI0_B17710g, YALI0_B17732g, YALI0_B17754g, YALI0_B17776g, YALI0_B17820g, YALI0_B17842g, YALI0_B17864g, YALI0_B17886g, YALI0_B17908g, YALI0_B17930g, YALI0_B18040g, YALI0_B18128g, YALI0_B18150g, YALI0_B18238g, YALI0_B18282g, YALI0_B18298g, YALI0_B18304g, YALI0_B18326g, YALI0_B18348g, YALI0_B18414g, YALI0_B18436g, YALI0_B18458g,
YALI0_B18480g, YALI0_B18502g, YALI0_B18546g, YALI0_B18568g, YALI0_B18590g, YALI0_B18612g, YALI0_B18678g, YALI0_B18700g, YALI0_B18722g, YALI0_B18759g, YALI0_B18876g, YALI0_B18898g, YALI0_B18920g, YALI0_B18964g, YALI0_B18986g, YALI0_B19008g, YALI0_B19030g, YALI0_B19052g, YALI0_B19096g, YALI0_B19118g, YALI0_B19162g, YALI0_B19184g, YALI0_B19206g, YALI0_B19228g, YALI0_B19250g,
YALI0_B19316g, YALI0_B19338g, YALI0_B19448g, YALI0_B19470g, YALI0_B19492g, YALI0_B19558g, YALI0_B19580g, YALI0_B19602g, YALI0_B19624g, YALI0_B19646g, YALI0_B19668g, YALI0_B19712g, YALI0_B19756g, YALI0_B19778g, YALI0_B19800g, YALI0_B19844g, YALI0_B19866g, YALI0_B19888g, YALI0_B19910g, YALI0_B19998g, YALI0_B20020g, YALI0_B20064g, YALI0_B20086g, YALI0_B20108g, YALI0_B20174g,
YALI0_B20196g, YALI0_B20218g, YALI0_B20262g, YALI0_B20306g, YALI0_B20350g, YALI0_B20372g, YALI0_B20416g, YALI0_B20438g, YALI0_B20482g, YALI0_B20504g, YALI0_B20570g, YALI0_B20614g, YALI0_B20636g, YALI0_B20658g, YALI0_B20680g, YALI0_B20768g, YALI0_B20790g, YALI0_B20812g, YALI0_B20834g, YALI0_B20878g, YALI0_B20900g, YALI0_B20966g, YALI0_B20988g, YALI0_B21010g, YALI0_B21032g,
YALI0_B21054g, YALI0_B21076g, YALI0_B21098g, YALI0_B21142g, YALI0_B21164g, YALI0_B21186g, YALI0_B21208g, YALI0_B21230g, YALI0_B21252g, YALI0_B21274g, YALI0_B21296g, YALI0_B21340g, YALI0_B21406g, YALI0_B21428g, YALI0_B21450g, YALI0_B21472g, YALI0_B21494g, YALI0_B21516g, YALI0_B21527g, YALI0_B21538g, YALI0_B21560g, YALI0_B21582g, YALI0_B21604g, YALI0_B21626g, YALI0_B21662g,
YALI0_B21670g, YALI0_B21714g, YALI0_B21780g, YALI0_B21824g, YALI0_B21846g, YALI0_B21868g, YALI0_B21890g, YALI0_B21912g, YALI0_B21978g, YALI0_B22000g, YALI0_B22066g, YALI0_B22088g, YALI0_B22110g, YALI0_B22125g, YALI0_B22132g, YALI0_B22154g, YALI0_B22176g, YALI0_B22308g, YALI0_B22330g, YALI0_B22374g, YALI0_B22396g, YALI0_B22418g, YALI0_B22484g, YALI0_B22506g, YALI0_B22528g,
YALI0_B22550g, YALI0_B22572g, YALI0_B22594g, YALI0_B22638g, YALI0_B22660g, YALI0_B22682g, YALI0_B22704g, YALI0_B22726g, YALI0_B22748g, YALI0_B22770g, YALI0_B22792g, YALI0_B22814g, YALI0_B22836g, YALI0_B22858g, YALI0_B22924g, YALI0_B22946g, YALI0_B23012g, YALI0_B23034g, YALI0_B23056g, YALI0_B23111g, YALI0_B23122g, YALI0_B23166g, YALI0_B23210g, YALI0_B23232g, YALI0_B23254g,
YALI0_B23276g, YALI0_B23298g, YALI0_B23320g, YALI0_B23364g, YALI0_B23386g, YALI0_B23408g, YALI0_B23430g, YALI0_B23452g, YALI0_B23474g, YALI0_B23496g, YALI0_C00110g, YALI0_C00165g, YALI0_C00209g, YALI0_C00275g, YALI0_C00297g, YALI0_C00319g, YALI0_C00341g, YALI0_C00363g, YALI0_C00385g, YALI0_C00407g, YALI0_C00429g, YALI0_C00451g, YALI0_C00473g, YALI0_C00495g, YALI0_C00539g,
YALI0_C00550g, YALI0_C00561g, YALI0_C00605g, YALI0_C00649g, YALI0_C00693g, YALI0_C00715g, YALI0_C00781g, YALI0_C00803g, YALI0_C00869g, YALI0_C00891g, YALI0_C00913g, YALI0_C00957g, YALI0_C00979g, YALI0_C01089g, YALI0_C01111g, YALI0_C01133g, YALI0_C01199g, YALI0_C01243g, YALI0_C01287g, YALI0_C01309g, YALI0_C01331g, YALI0_C01375g, YALI0_C01397g, YALI0_C01419g, YALI0_C01463g,
YALI0_C01485g, YALI0_C01507g, YALI0_C01573g, YALI0_C01595g, YALI0_C01617g, YALI0_C01716g, YALI0_C01738g, YALI0_C01859g, YALI0_C01903g, YALI0_C01925g, YALI0_C01969g, YALI0_C02057g, YALI0_C02211g, YALI0_C02321g, YALI0_C02343g, YALI0_C02365g, YALI0_C02387g, YALI0_C02409g, YALI0_C02431g, YALI0_C02453g, YALI0_C02475g, YALI0_C02607g, YALI0_C02629g, YALI0_C02651g, YALI0_C02717g,
YALI0_C02805g, YALI0_C02871g, YALI0_C02893g, YALI0_C02915g, YALI0_C02981g, YALI0_C03003g, YALI0_C03025g, YALI0_C03047g, YALI0_C03069g, YALI0_C03091g, YALI0_C03135g, YALI0_C03179g, YALI0_C03201g, YALI0_C03267g, YALI0_C03333g, YALI0_C03355g, YALI0_C03377g, YALI0_C03399g, YALI0_C03443g, YALI0_C03465g, YALI0_C03487g, YALI0_C03498g, YALI0_C03564g, YALI0_C03630g, YALI0_C03652g,
YALI0_C03674g, YALI0_C03696g, YALI0_C03718g, YALI0_C03784g, YALI0_C03806g, YALI0_C03828g, YALI0_C03850g, YALI0_C03872g, YALI0_C03894g, YALI0_C03916g, YALI0_C03982g, YALI0_C04026g, YALI0_C04048g, YALI0_C04070g, YALI0_C04092g, YALI0_C04114g, YALI0_C04136g, YALI0_C04158g, YALI0_C04180g, YALI0_C04213g, YALI0_C04235g, YALI0_C04257g, YALI0_C04279g, YALI0_C04301g, YALI0_C04345g,
YALI0_C04367g, YALI0_C04433g, YALI0_C04521g, YALI0_C04543g, YALI0_C04587g, YALI0_C04620g, YALI0_C04774g, YALI0_C04818g, YALI0_C04884g, YALI0_C04906g, YALI0_C04928g, YALI0_C05060g, YALI0_C05082g, YALI0_C05104g, YALI0_C05126g, YALI0_C05148g, YALI0_C05170g, YALI0_C05258g, YALI0_C05280g, YALI0_C05346g, YALI0_C05368g, YALI0_C05467g, YALI0_C05511g, YALI0_C05533g, YALI0_C05555g,
YALI0_C05599g, YALI0_C05621g, YALI0_C05643g, YALI0_C05687g, YALI0_C05753g, YALI0_C05775g, YALI0_C05819g, YALI0_C05885g, YALI0_C05907g, YALI0_C05951g, YALI0_C05973g, YALI0_C05995g, YALI0_C06039g, YALI0_C06061g, YALI0_C06105g, YALI0_C06149g, YALI0_C06237g, YALI0_C06303g, YALI0_C06325g, YALI0_C06347g, YALI0_C06369g, YALI0_C06391g, YALI0_C06424g, YALI0_C06490g, YALI0_C06534g,
YALI0_C06556g, YALI0_C06578g, YALI0_C06600g, YALI0_C06622g, YALI0_C06710g, YALI0_C06732g, YALI0_C06754g, YALI0_C06776g, YALI0_C06798g, YALI0_C06820g, YALI0_C06853g, YALI0_C06864g, YALI0_C06886g, YALI0_C06930g, YALI0_C06974g, YALI0_C06996g, YALI0_C07018g, YALI0_C07040g, YALI0_C07062g, YALI0_C07128g, YALI0_C07150g, YALI0_C07172g, YALI0_C07238g, YALI0_C07282g, YALI0_C07326g,
YALI0_C07348g, YALI0_C07414g, YALI0_C07436g, YALI0_C07502g, YALI0_C07524g, YALI0_C07546g, YALI0_C07568g, YALI0_C07634g, YALI0_C07656g, YALI0_C07678g, YALI0_C07744g, YALI0_C07821g, YALI0_C07865g, YALI0_C07887g, YALI0_C07953g, YALI0_C07975g, YALI0_C08030g, YALI0_C08052g, YALI0_C08096g, YALI0_C08118g, YALI0_C08140g, YALI0_C08371g, YALI0_C08393g, YALI0_C08437g, YALI0_C08459g,
YALI0_C08481g, YALI0_C08657g, YALI0_C08723g, YALI0_C08782g, YALI0_C08811g, YALI0_C08833g, YALI0_C08877g, YALI0_C08899g, YALI0_C08921g, YALI0_C08960g, YALI0_C08965g, YALI0_C08987g, YALI0_C09141g, YALI0_C09185g, YALI0_C09218g, YALI0_C09232g, YALI0_C09240g, YALI0_C09262g, YALI0_C09284g, YALI0_C09350g, YALI0_C09372g, YALI0_C09394g, YALI0_C09504g, YALI0_C09548g, YALI0_C09592g,
YALI0_C09614g, YALI0_C09680g, YALI0_C09757g, YALI0_C09779g, YALI0_C09801g, YALI0_C09823g, YALI0_C09845g, YALI0_C09904g, YALI0_C09933g, YALI0_C10010g, YALI0_C10032g, YALI0_C10054g, YALI0_C10098g, YALI0_C10120g, YALI0_C10135g, YALI0_C10142g, YALI0_C10208g, YALI0_C10230g, YALI0_C10311g, YALI0_C10428g, YALI0_C10450g, YALI0_C10472g, YALI0_C10604g, YALI0_C10626g, YALI0_C10736g,
YALI0_C10758g, YALI0_C10802g, YALI0_C10824g, YALI0_C10846g, YALI0_C10879g, YALI0_C10945g, YALI0_C10967g, YALI0_C11011g, YALI0_C11033g, YALI0_C11055g, YALI0_C11165g, YALI0_C11209g, YALI0_C11231g, YALI0_C11275g, YALI0_C11297g, YALI0_C11341g, YALI0_C11407g, YALI0_C11429g, YALI0_C11451g, YALI0_C11473g, YALI0_C11539g, YALI0_C11561g, YALI0_C11605g, YALI0_C11627g, YALI0_C11649g,
YALI0_C11671g, YALI0_C11715g, YALI0_C11803g, YALI0_C11825g, YALI0_C11836g, YALI0_C11858g, YALI0_C11880g, YALI0_C11968g, YALI0_C12012g, YALI0_C12034g, YALI0_C12056g, YALI0_C12100g, YALI0_C12122g, YALI0_C12166g, YALI0_C12188g, YALI0_C12210g, YALI0_C12232g, YALI0_C12254g, YALI0_C12276g, YALI0_C12342g, YALI0_C12364g, YALI0_C12496g, YALI0_C12551g, YALI0_C12573g, YALI0_C12595g,
YALI0_C12639g, YALI0_C12661g, YALI0_C12727g, YALI0_C12749g, YALI0_C12771g, YALI0_C12793g, YALI0_C12881g, YALI0_C12918g, YALI0_C12980g, YALI0_C13002g, YALI0_C13112g, YALI0_C13310g, YALI0_C13354g, YALI0_C13420g, YALI0_C13530g, YALI0_C13574g, YALI0_C13596g, YALI0_C13706g, YALI0_C13750g, YALI0_C13860g, YALI0_C13882g, YALI0_C13904g, YALI0_C13926g, YALI0_C13992g, YALI0_C14014g,
YALI0_C14036g, YALI0_C14124g, YALI0_C14146g, YALI0_C14190g, YALI0_C14256g, YALI0_C14498g, YALI0_C14520g, YALI0_C14542g, YALI0_C14586g, YALI0_C14630g, YALI0_C14652g, YALI0_C14674g, YALI0_C14696g, YALI0_C14718g, YALI0_C14740g, YALI0_C14762g, YALI0_C14784g, YALI0_C14806g, YALI0_C14828g, YALI0_C14872g, YALI0_C15004g, YALI0_C15026g, YALI0_C15048g, YALI0_C15092g, YALI0_C15136g,
YALI0_C15202g, YALI0_C15224g, YALI0_C15246g, YALI0_C15268g, YALI0_C15290g, YALI0_C15304g, YALI0_C15323g, YALI0_C15345g, YALI0_C15356g, YALI0_C15378g, YALI0_C15400g, YALI0_C15422g, YALI0_C15444g, YALI0_C15488g, YALI0_C15653g, YALI0_C15719g, YALI0_C15741g, YALI0_C15785g, YALI0_C15829g, YALI0_C15851g, YALI0_C15895g, YALI0_C15917g, YALI0_C15939g, YALI0_C16005g, YALI0_C16027g,
